A biochemical reaction

Equation
1-Methylnaphthalene + Oxygen + NADH + H+ <=> cis-1,2-Dihydroxy-1,2-dihydro-8-methylnaphthalene + NAD+

Compounds
  NAD+ (C00003, C21H28N7O14P2)
  NADH (C00004, C21H29N7O14P2)
  Oxygen (C00007, O2)
  H+ (C00080, H)
  1-Methylnaphthalene (C14082, C11H10)
  cis-1,2-Dihydroxy-1,2-dihydro-8-methylnaphthalene (C14083, C11H12O2)

Substrate-product pairs
  NAD+ / NADH (RC00001)
  1-Methylnaphthalene / cis-1,2-Dihydroxy-1,2-dihydro-8-methylnaphthalene (RC00091)

Pathways
  Naphthalene degradation (map00626)
  Microbial metabolism in diverse environments (map01120)
  Degradation of aromatic compounds (map01220)

Name of this reaction: naphthalene,NADH:oxygen oxidoreductase (1,2-hydroxylating)
KEGG reaction R06909

Enzymes
  naphthalene 1,2-dioxygenase (EC 1.14.12.12)

Orthologs
  naphthalene 1,2-dioxygenase ferredoxin component (nahAb, nagAb, K14578)
  naphthalene 1,2-dioxygenase subunit alpha (nahAc, ndoB, K14579)
  naphthalene 1,2-dioxygenase subunit beta (nahAd, ndoC, K14580)
  naphthalene 1,2-dioxygenase ferredoxin reductase component (nahAa, nagAa, K14581)
